Increase in reactive oxygen species (ROS) leading to human treatment-resistant gastric cancer
Adverse outcome pathway 298, AOP-Wiki. Short name: Increase in ROS leading to human treatment-resistant gastric cancer
OECD status: Under Review

Abstract:
This AOP entitled “Increase in reactive oxygen species (ROS) leading to human treatment-resistant gastric cancer” consists of MIE as KE1115 “Increase, ROS” followed by KE1 as KE1754 “porcupine-induced Wnt secretion and Wnt signaling activation,” KE2 as KE1755 “beta-catenin activation,” KE3 as KE1457 “epithelial-mesenchymal transition (EMT),” and AO as KE1651 “human treatment-resistant gastric cancer.” ROS has multiple roles in disease, such as the development and progression of cancer or apoptotic induction, causing anti-tumor effects. In this AOP, we focus on sustained levels of chronic reactive oxygen species (ROS) in inducing therapy resistance in human gastric cancer. Epithelial-mesenchymal transition (EMT), a cellular phenotypic change from epithelial to mesenchymal-like features, demonstrates cancer stem cell-like characteristics in human gastric cancer. EMT is induced by Wnt/beta-catenin signaling, providing the rationale to have Wnt secretion and beta-catenin activation as KE1 and KE2 on the AOP, respectively. The AOP might be useful for the development of anti-cancer drugs or the prediction of adverse effects of therapeutics, which are of possible regulatory relevance.

Events in order:
1. Molecular initiating event: Increase, Reactive oxygen species [cellular level]
2. Key event: Increase, porcupine-induced Wnt secretion and Wnt signaling activation [cellular level]
3. Key event: beta-catenin activation [cellular level]
4. Key event: Epithelial Mesenchymal Transition [cellular level]
5. Adverse outcome: Treatment-resistant gastric cancer [tissue level]

Causal links:
- Increase, Reactive oxygen species -> Increase, porcupine-induced Wnt secretion and Wnt signaling activation (adjacent, evidence moderate, quantitative understanding moderate)
- Increase, porcupine-induced Wnt secretion and Wnt signaling activation -> beta-catenin activation (adjacent, evidence moderate, quantitative understanding moderate)
- beta-catenin activation -> Epithelial Mesenchymal Transition (adjacent, evidence moderate, quantitative understanding moderate)
- Epithelial Mesenchymal Transition -> Treatment-resistant gastric cancer (adjacent, evidence moderate, quantitative understanding moderate)

Prototypical stressors: Wnt; WNT2; Porcupine; Wntless; Ionizing Radiation; ferric nitrilotriacetate

Taxa (evidence): Homo sapiens (high)
Life stages: All life stages (high)
Sex: Unspecific (high)

Development strategy:
The references related to reactive oxygen species and human treatment-resistant gastric cancer were searched in PubMed and internet.
Gene expression analysis was performed in diffuse- and intestinal-type gastric cancer to elucidate mechanisms of epithelial-mesenchymal transition in human treatment-resistant gastric cancer.

Regulatory relevance (Treatment-resistant gastric cancer):
Drug resistance is very important in cancer treatment since cancer metastasis and recurrence are some of the main obstacles to treating cancer. Cancer stem cells that share the phenotype of EMT may be targeted in anti-cancer drug development.

Overall assessment:
1. Support for Biological Plausibility of KERs
MIE => KE1: Increase, ROS leads to porcupine-induced Wnt secretion and Wnt signaling activation | Biological Plausibility of the MIE => KE1 is moderate. Rationale: Sustained ROS caused by/causes DNA damage, which will alter several signaling pathways, including Wnt signaling. ROS stimulate inflammatory factor production and Wnt/beta-catenin signaling. Macrophages accumulate in injured tissue to recover the tissue damage, which may be followed by porcupine-induced Wnt secretion (Vallée & Lecarpentier, 2018).
KE1 => KE2: Porcupine-induced Wnt secretion and Wnt signaling activation leads to beta-catenin activation | Biological Plausibility of the KE1 => KE2 is moderate. Rationale: Secreted Wnt ligand stimulates Wnt/beta-catenin signaling, in which beta-catenin is activated. Wnt ligand binds to Frizzled receptor, which leads to GSK3b inactivation. GSK3b inactivation leads to beta-catenin dephosphorylation, which avoids the ubiquitination of the beta-catenin and stabilizes the beta-catenin (Clevers & Nusse, 2012).
KE2 => KE3: beta-catenin activation leads to Epithelial-mesenchymal transition (EMT) | Biological Plausibility of the KE2 => KE3 is moderate. Rationale: beta-catenin activation, of which mechanisms include the stabilization of the dephosphorylated beta-catenin and translocation of beta-catenin into the nucleus, induces the formation of beta-catenin-TCF complex and transcription of transcription factors such as Snail, Zeb, and Twist (Clevers & Nusse, 2012) (Ahmad et al., 2012; Pearlman et al., 2017; Sohn et al., 2019; Yang W et al., 2019). EMT-related transcription factors, including Snail, ZEB, and Twist, are up-regulated in cancer cells (Diaz et al., 2014). The transcription factors such as Snail, ZEB, and Twist bind to the E-cadherin (CDH1) promoter and inhibit the CDH1 transcription via the consensus E-boxes (5’-CACCTG-3’ or 5’-CAGGTG-3’), which leads to EMT (Diaz et al., 2014).
KE3 => AO: Epithelial-mesenchymal transition (EMT) leads to treatment-resistant gastric cancer | Biological Plausibility of the KE3 => AO is moderate. Rationale: Some populations of cells exhibiting EMT demonstrate the feature of cancer stem cells (CSCs), which are related to cancer malignancy (Shibue & Weinberg, 2017; Tanabe, 2015a, 2015b; Tanabe et al., 2015). EMT phenomenon is related to cancer metastasis and cancer therapy resistance (Smith & Bhowmick, 2016; Tanabe, 2013). The increase in expression of enzymes that degrade the extracellular matrix components and the decrease in adhesion to the basement membrane in EMT induce the cell to escape from the basement membrane and metastasis (Smith & Bhowmick, 2016). Morphological changes observed during EMT are associated with therapy resistance (Smith & Bhowmick, 2016).
2. Support for essentiality of KEs
MIE: Increase, ROS | Essentiality of the MIE is high. Rationale for Essentiality of the MIE in the AOP: Sustained ROS contributes to the initiation and development of human gastric cancer (Gu et al., 2018).
KE1: Porcupine-induced Wnt secretion and Wnt signaling activation | Essentiality of the KE1 is moderate. Rationale for Essentiality of the KE1 in the AOP: The Wnt signaling activation is essential for the subsequent beta-catenin activation and cancer resistance (Tanabe, 2018).
KE2: beta-catenin activation | Essentiality of the KE2 is moderate. Rationale for Essentiality of the KE2 in the AOP: beta-catenin activation is essential for the Wnt-induced cancer resistance (Tanabe, 2018).
KE3: Epithelial-mesenchymal transition (EMT) | Essentiality of the KE3 is moderate. Rationale for Essentiality of the KE3 in the AOP: EMT is essential for the Wnt-induced cancer promotion and acquisition of resistance to anti-cancer drugs (Tanabe, 2018; Tanabe et al, 2020a, 2020b, 2023).

Domain of applicability:
The AOP298 applies to Homo sapiens (human), all life stages, and both male and female.

Essentiality of the key events:
Sustained ROS contributes to the initiation and development of human gastric cancer (Gu et al., 2018).
Wnt signaling is involved in cancer malignancy (Tanabe, 2018).
Upon stimulation with Wnt ligand to the Frizzled receptor, Wnt/beta-catenin signaling is activated. Wnt/beta-catenin consists of GSK3 beta inactivation, beta-catenin activation, and up-regulation of transcription factors such as Zeb, Twist, and Snail. The transcription factors Zeb, Twist and Snail relate to the activation of EMT-related genes. EMT is regulated with various gene networks (Tanabe, 2015c, Tanabe et al, 2020a, 2020b).
Event | Direct Evidence | Indirect Evidence | No experimental evidence
MIE: Increase, ROS | *** | * |
KE1: Increase, porcupine-induced Wnt secretion and Wnt signaling activation | | * | **
KE2: beta-catenin activation | | * | **
KE3: Epithelial-Mesenchymal Transition | | * | **

Weight of evidence:
The Wnt signaling promotes EMT and cancer malignancy in colorectal cancer (Lazarova & Bordonaro, 2017). Although the potential pathways other than Wnt signaling exist in EMT induction and the mechanism underlaid cancer malignancy, Wnt signaling is one of the main pathways to induce EMT and cancer malignancy (Polakis, 2012).
MIE => KE1: Increases in cellular ROS leads to porcupine-induced Wnt secretion and Wnt signaling activation | Empirical Support of the MIE => KE1 is moderate. Rationale: Production of ROS and DNA double-strand break cause the tissue damages (Gao et al., 2019). ROS-related signaling induces Wnt/b-catenin pathway activation (Pérez et al., 2017).
KE1 => KE2: Porcupine-induced Wnt secretion and Wnt signaling activation leads to beta-catenin activation | Empirical Support of the KE1 => KE2 is moderate. Rationale: Dishevelled (DVL), a positive regulator of Wnt signaling, form the complex with FZD and lead to trigger the Wnt signaling together with Wnt coreceptor low-density lipoprotein (LDL) receptor-related protein 6 (LRP6) (Clevers & Nusse, 2012; Jiang et al., 2015). Wnt binds to FZD and activate the Wnt signaling (Clevers & Nusse, 2012; Janda et al., 2012; Nile et al., 2017). Wnt binding towards FZD induce the formation of the protein complex with LRP5/6 and DVL, leading to the down-stream signaling activation including beta-catenin (Clevers & Nusse, 2012).
KE2 => KE3: beta-catenin activation leads to Epithelial-mesenchymal transition (EMT) | Empirical Support of the KE2 => KE3 is moderate. Rationale: The inhibition of c-MET, which is overexpressed in diffuse-type gastric cancer, induced increase in phosphorylated b-catenin, decrease in b-catenin and Snail (Sohn et al., 2019). The garcinol, that has anti-cancer effect, increases phosphorylated beta-catenin, decreases b-catenin and ZEB1/ZEB2, and inhibit EMT (Ahmad et al., 2012). The inhibition of sortilin by AF38469 (a sortilin inhibitor) or small interference RNA (siRNA) results in decrease in b-catenin and Twist expression in human glioblastoma cells (Yang W. et al., 2019). Histone deacetylase inhibitors effect on EMT-related transcription factors including ZEB, Twist and Snail (Wawruszak et al., 2019). Snail and Zeb induces EMT and suppress E-cadherin (CDH1) (Batlle et al., 2000; Diaz et al., 2014; Peinado et al., 2007).
KE3 => AO: Epithelial-mesenchymal transition (EMT) leads to Treatment-resistant gastric cancer | Empirical Support of the KE3 => AO is moderate. Rationale: EMT activation induces the expression of multiple members of the ATP-binding cassette (ABC) transporter family, which results in doxorubicin resistance (Saxena et al., 2011; Shibue & Weinberg, 2017). TGFb-1 induced EMT results in the acquisition of cancer stem cell (CSC) like properties (Pirozzi et al., 2011; Shibue & Weinberg, 2017). Snail-induced EMT induces the cancer metastasis and resistance to dendritic cell-mediated immunotherapy (Kudo-Saito et al., 2009). Zinc finger E-box-binding homeobox (ZEB1)-induced EMT results in relief of miR-200-mediated repression of programmed cell death 1 ligand (PD-L1) expression, a major inhibitory ligand for the programmed cell death protein (PD-1) immune-checkpoint protein on CD8+ cytotoxic T lymphocyte (CTL), subsequently the CD8+ T cell immunosuppression and metastasis (Chen et al., 2014).

Known modulating factors:
Modulating Factor (MF) | Influence or Outcome | KER(s) involved
| |

Quantitative considerations:
Wnt signaling activates the CSCs to promote cancer malignancy (Reya & Clevers, 2005). The responses in KEs related to Wnt signaling, Frizzled activation, GSK3beta inactivation, beta-catenin activation, Snail, Zeb, and Twist activation are dose-dependently related. The quantification of EMT and cancer malignancy would require further investigation.

Potential applications:
AOP entitled “Increase in reactive oxygen species (ROS) and chronic ROS leading to human treatment-resistant gastric cancer” might be utilized for the development and risk assessment of anti-cancer drugs. EMT is involved in the acquisition of drug resistance, which is one of the critical features of cancer malignancy. The assessment of the activity of the EMT network would serve as a prediction of the adverse effects of or responsiveness to anti-cancer drugs (Tanabe et al., 2023). The detection methods for increases in ROS in this AOP have future regulatory potentials to assess the human health effects of radiation or ROS-related diseases. The detection methods for human treatment-resistant gastric cancer have future regulatory potentials to diagnose the diseases.

References:
Ahmad, A., Sarkar, S. H., Bitar, B., Ali, S., Aboukameel, A., Sethi, S., . . . Sarkar, F. H. (2012). Garcinol regulates EMT and Wnt signaling pathways in vitro and in vivo, leading to anticancer activity against breast cancer cells. Mol Cancer Ther, 11(10), 2193-2201. doi:10.1158/1535-7163.MCT-12-0232-T
Batlle, E., Sancho, E., Francí, C., Domínguez, D., Monfar, M., Baulida, J., & García de Herreros, A. (2000). The transcription factor Snail is a repressor of E-cadherin gene expression in epithelial tumour cells. Nature Cell Biology, 2(2), 84-89. doi:10.1038/35000034
Chen, L., Gibbons, D. L., Goswami, S., Cortez, M. A., Ahn, Y.-H., Byers, L. A., . . . Qin, F. X.-F. (2014). Metastasis is regulated via microRNA-200/ZEB1 axis control of tumour cell PD-L1 expression and intratumoral immunosuppression. Nature communications, 5, 5241-5241. doi:10.1038/ncomms6241
Clevers, H., & Nusse, R. (2012). Wnt/beta-catenin signaling and disease. Cell, 149(6), 1192-1205. doi:10.1016/j.cell.2012.05.012
Diaz, V. M., Vinas-Castells, R., & Garcia de Herreros, A. (2014). Regulation of the protein stability of EMT transcription factors. Cell Adh Migr, 8(4), 418-428. doi:10.4161/19336918.2014.969998
Gao, Q., Zhou, G., Lin, S.-J., Paus, R., & Yue, Z. (2019). How chemotherapy and radiotherapy damage the tissue: Comparative biology lessons from feather and hair models. Experimental dermatology, 28(4), 413-418. doi:10.1111/exd.13846
Gu, H., Huang, Y. Shen, Y. Liu, F. Zhou, Y. Jin, et al. (2018). Reactive Oxygen Species-Mediated Tumor Microenvironment Transformation: The Mechanism of Radioresistant Gastric Cancer. Oxid Med Cell Longev 2018 Vol. 2018 Pages 5801209. doi:10.1155/2018/5801209
Janda, C. Y., Waghray, D., Levin, A. M., Thomas, C., & Garcia, K. C. (2012). Structural basis of Wnt recognition by Frizzled. Science, 337(6090), 59-64. doi:10.1126/science.1222879
Kudo-Saito, C., Shirako, H., Takeuchi, T., & Kawakami, Y. (2009). Cancer Metastasis Is Accelerated through Immunosuppression during Snail-Induced EMT of Cancer Cells. Cancer Cell, 15(3), 195-206. doi: 10.1016/j.ccr.2009.01.023
Lazarova, D., & Bordonaro, M. (2017). ZEB1 Mediates Drug Resistance and EMT in p300-Deficient CRC. Journal of Cancer, 8(8), 1453-1459. doi:10.7150/jca.18762
Nile, A. H., Mukund, S., Stanger, K., Wang, W., & Hannoush, R. N. (2017). Unsaturated fatty acyl recognition by Frizzled receptors mediates dimerization upon Wnt ligand binding. Proc Natl Acad Sci U S A, 114(16), 4147-4152. doi:10.1073/pnas.1618293114
Pearlman, R. L., Montes de Oca, M. K., Pal, H. C., & Afaq, F. (2017). Potential therapeutic targets of epithelial-mesenchymal transition in melanoma. Cancer Lett, 391, 125-140. doi:10.1016/j.canlet.2017.01.029
Peinado, H., Olmeda, D., & Cano, A. (2007). Snail, Zeb and bHLH factors in tumour progression: an alliance against the epithelial phenotype? Nat Rev Cancer, 7(6), 415-428. doi:10.1038/nrc2131
Pérez, S., Taléns-Visconti, R., Rius-Pérez, S., Finamor, I., & Sastre, J. (2017). Redox signaling in the gastrointestinal tract. Free radical biology & medicine, 104, 75-103. doi:10.1016/j.freeradbiomed.2016.12.048
Pirozzi, G., Tirino, V., Camerlingo, R., Franco, R., La Rocca, A., Liguori, E., . . . Rocco, G. (2011). Epithelial to mesenchymal transition by TGFβ-1 induction increases stemness characteristics in primary non small cell lung cancer cell line. PLoS One, 6(6), e21548-e21548. doi:10.1371/journal.pone.0021548
Polakis, P. (2012). Wnt signaling in cancer. Cold Spring Harb Perspect Biol, 4(5). doi:10.1101/cshperspect.a008052
Reya, T., & Clevers, H. (2005). Wnt signalling in stem cells and cancer. Nature, 434(7035), 843-850. doi:10.1038/nature03319
Saxena, M., Stephens, M. A., Pathak, H., & Rangarajan, A. (2011). Transcription factors that mediate epithelial-mesenchymal transition lead to multidrug resistance by upregulating ABC transporters. Cell death & disease, 2(7), e179-e179. doi:10.1038/cddis.2011.61
Shibue, T., & Weinberg, R. A. (2017). EMT, CSCs, and drug resistance: the mechanistic link and clinical implications. Nat Rev Clin Oncol, 14(10), 611-629. doi:10.1038/nrclinonc.2017.44
Sohn, S. H., Kim, B., Sul, H. J., Kim, Y. J., Kim, H. S., Kim, H., . . . Zang, D. Y. (2019). INC280 inhibits Wnt/beta-catenin and EMT signaling pathways and its induce apoptosis in diffuse gastric cancer positive for c-MET amplification. BMC Res Notes, 12(1), 125. doi:10.1186/s13104-019-4163-x
Tanabe, S. (2013). Perspectives of gene combinations in phenotype presentation. World journal of stem cells, 5(3), 61-67. doi:10.4252/wjsc.v5.i3.61
Tanabe, S. (2015a). Origin of cells and network information. World journal of stem cells, 7(3), 535-540. doi:10.4252/wjsc.v7.i3.535
Tanabe, S. (2015b). Signaling involved in stem cell reprogramming and differentiation. World journal of stem cells, 7(7), 992-998. doi:10.4252/wjsc.v7.i7.992
Tanabe, S. (2015c). Overview of gene regulation in stem cell network to identify therapeutic targets utilizing genome databases. Insights Stem Cells, 1(1).
Tanabe, S. (2018). Wnt Signaling and Epithelial-Mesenchymal Transition Network in Cancer. Research Journal of Oncology, 2(2), 3.
Tanabe, S., Aoyagi, K., Yokozaki, H., & Sasaki, H. (2015). Regulated genes in mesenchymal stem cells and gastric cancer. World journal of stem cells, 7(1), 208-222. doi:10.4252/wjsc.v7.i1.208
Tanabe, S., Quader, S., Cabral, H., & Ono, R. (2020a). Interplay of EMT and CSC in Cancer and the Potential Therapeutic Strategies. Front. Pharmacol. 11:904. doi: 10.3389/fphar.2020.00904
Tanabe, S., Quader, S., Ono, R., Cabral, H., Aoyagi, K., Hirose, A., Yokozaki, H., & Sasaki, H. (2020b). Molecular Network Profiling in Intestinal- and Diffuse-Type Gastric Cancer. Cancers, 12(12), 3833. https://doi.org/10.3390/cancers12123833
Tanabe, S., Quader, S., Ono, R., Cabral, H., Aoyagi, K., Hirose, A., Perkins, E.J., Yokozaki, H., & Sasaki H. (2023). Regulation of Epithelial–Mesenchymal Transition Pathway and Artificial Intelligence-Based Modeling for Pathway Activity Prediction. Onco, 3(1):13-25. doi: 10.3390/onco3010002
Vallée, A., & Lecarpentier, Y. (2018). Crosstalk Between Peroxisome Proliferator-Activated Receptor Gamma and the Canonical WNT/β-Catenin Pathway in Chronic Inflammation and Oxidative Stress During Carcinogenesis. Frontiers in immunology, 9, 745-745. doi:10.3389/fimmu.2018.00745
Wawruszak, A., Kalafut, J., Okon, E., Czapinski, J., Halasa, M., Przybyszewska, A., . . . Stepulak, A. (2019). Histone Deacetylase Inhibitors and Phenotypical Transformation of Cancer Cells. Cancers (Basel), 11(2). doi:10.3390/cancers11020148
Yang, W., Wu, P. F., Ma, J. X., Liao, M. J., Wang, X. H., Xu, L. S., . . . Yi, L. (2019). Sortilin promotes glioblastoma invasion and mesenchymal transition through GSK-3beta/beta-catenin/twist pathway. Cell Death Dis, 10(3), 208. doi:10.1038/s41419-019-1449-9